HTN1 (histatin 1)
Signalling relations curated in SPIKE. Organism: Homo sapiens.

Interacts with: MUC7 (Y2H) [PMID 17145710]